Neurofibromin signalling pathways
Understanding the Biological Activities of Vitamin D in Type 1 Neurofibromatosis: New Insights into Disease Pathogenesis and Therapeutic Design. Claudia Riccardi, et al. Cancers (Basel). 2020 Oct;12(10):2965. PMC7602022, F3

Schematic representation of the neurofibromin signalling pathways. Neurofibromin positively regulates adenylyl cyclase which, converting ATP in cAMP, increases the intracellular cAMP levels with consequent inhibition of cell proliferation. In addition, neurofibromin promotes the conversion of active GTP-bound Ras to its inactive GDP-bound conformation. The downstream effectors of the Ras pathway include mitogen-activated protein kinase (MAPK) and the phosphatidylinositol-3-phosphate kinase (PI3K). The activation of these Ras-triggered pathways leads to cell proliferation and tumour growth. Therefore, neurofibromin—acting as a negative modulator of the Ras signalling—exerts a tumour suppressor activity. Figure was redrawn from Lobbous et al. [].
